Phospholipid metabolism in Lactobacillus helveticus (strain DPC 4571)

Class: Lipid metabolism

Member: Phosphate acyltransferase, gene plsX (lhv_1393), UniProt A8YVV0, EC 2.3.1.274
  a fatty acyl-[ACP] + phosphate = an acyl phosphate + holo-[ACP] [RHEA:42292]
  Location: Cytoplasm
  Function: Catalyzes the reversible formation of acyl-phosphate (acyl-PO(4)) from acyl-[acyl-carrier-protein] (acyl-ACP). This enzyme utilizes acyl-ACP as fatty acyl donor, but not acyl-CoA.
  Evidence for the pathway: by sequence model
